decreased methylation of dopamine transporter promoter
Key event 1453, AOP-Wiki

Level of organisation: Cellular
Upstream events: decreased reward
Downstream events: obesity; decreased dopamine

Part of:
- Epigenetic modification of PPARG leading to adipogenesis (AOP 72, as key event)